Metabolic pathways involved in lactate-based or ethanol-based chain elongation and production of acetate, n-butyrate, iso-butyrate, and n-caproate as predicted from the genome annotation of strains BL-3, BL-4, and BL-6
Three Novel Clostridia Isolates Produce n-Caproate and iso-Butyrate from Lactate: Comparative Genomics of Chain-Elongating Bacteria. Bin Liu, et al. Microorganisms. 2020 Dec;8(12):1970. PMC7764203, F5

Metabolic pathways involved in lactate-based or ethanol-based chain elongation and production of acetate, n-butyrate, iso-butyrate, and n-caproate as predicted from the genome annotation of strains BL-3, BL-4, and BL-6. Enzyme abbreviations (see for full names) are provided in red letters next to the pathways (solid lines). The numbers below the enzyme names indicate the strains that were predicted to harbor the corresponding CDSs, i.e., “3” refers to strain BL-3, “4” refers to strain BL-4 and “6” refers to strain BL-6. The dashed line represents multi-enzyme reactions between the two indicated molecules, and “cycle” refers to the reverse β-oxidation. The conversion of the terminal acyl-CoA to the corresponding fatty acid can be catalyzed by CoAT or alternatively by ACT as shown at the example of butyrate. A third way of butyrate formation from butyryl-CoA proceeds via phosphate butyryltransferase (PTB) and butyrate kinase (BUK). The predicted pathway of iso-butyrate formation via isomerization of n-butyryl-CoA by butyryl-CoA:isobutyryl-CoA mutase (BM) is shown; an alternative hypothetical pathway for iso-butyrate formation from lactate is depicted in .

Automatic matches of the figure's words to Homo sapiens gene names (unchecked): ADA, ETFA, ETFB
